XRN2 (Homo sapiens): relations recorded in PhosphoSitePlus

XRN2 has its phosphorylation controlled by CDK7 [PMID 18669648, 20686112, 21712546, 21983960, 22617229, 23186163 and 8 more]; CDK9 [PMID 18669648, 20686112, 21712546, 21983960, 22617229, 23186163 and 8 more].